metachelin C, metachelin A, metachelin A-CE, metachelin B and 2 more biosynthetic gene cluster from Metarhizium robertsii ARSEF 23 (MIBiG BGC0002710)

Organism: Metarhizium robertsii ARSEF 23 (NCBI taxon 655844)
Biosynthetic class: NRPS, Type I
Locus: ADNJ02000002.1, positions 3775769-3809100. Evidence linking the locus to the compound: Knock-out studies
Annotation: completeness unknown, quality questionable.

Compounds
- metachelin C
- metachelin A
- metachelin A-CE
- metachelin B
- dimerumic acid 11-mannoside
- dimerumic acid: bioactivity: inhibitor at 100.0 micromolar, antioxidant

Genes, in cluster order
- MAA_05340 (EFY99282.1): vacuolar sorting protein 39 domain 1
- MAA_05339 (EFY99281.1): SPX domain protein
- MAA_05338 (EFY99280.1): AtrH like protein. predicted role: transport
- MAA_05337 (EFY99279.1): Pyridine nucleotide-disulfide oxidoreductase, NAD-binding domain protein. predicted role: biosynthetic, additional; domains Pyr_redox_2
- MAA_05336 (EFY99278.1): Siderophore biosynthesis protein. predicted role: biosynthetic, additional
- MAA_05335 (EFY99277.1): long-chain-fatty-acid--CoA ligase. predicted role: biosynthetic, additional; domain order AMP-binding
- MAA_05334 (EFY99276.1): non-ribosomal peptide synthetase. predicted role: biosynthetic; domain order AMP-binding - PCP - Condensation_DCL - PCP - Condensation_DCL
- MAA_05333 (EFY99275.1): hypothetical protein

References: PMID 34899665, doi:10.3389/fmicb.2021.783609, doi:10.7150/ijbs.7.869